Curated lipid reactions of one Homo sapiens enzyme (SwissLipids):

1. (2E)-butenoyl-CoA + H2O => 3-hydroxybutanoyl-CoA (RHEA:45586)
2. acryloyl-CoA + H2O => 3-hydroxypropanoyl-CoA (RHEA:26520)
3. 3-methylbut-2-enoyl-CoA + H2O => 3-hydroxyisovaleryl-CoA (RHEA:31081)
4. (2E)-butenoyl-CoA + H2O => (3S)-hydroxybutanoyl-CoA (RHEA:26560)

This is ECHS1 (Enoyl-CoA hydratase, mitochondrial, P30084), Homo sapiens.